Pathway figure: MYD88-mediated TLR4 signaling pathway results in the production of pro-inflammatory cytokines
Paper: Bridging the Gap between Gut Microbial Dysbiosis and Cardiovascular Diseases. Kimberley Lau, et al. Nutrients. 2017 Aug;9(8):859. PMC5579652, F1
Candidate Homo sapiens genes, from OCR of the figure and alias matching: TLR4, CD14, TIRAP, MYD88, IRAK4, IRAK2

Caption: MYD88-mediated TLR4 signaling pathway results in the production of pro-inflammatory cytokines. Activation of TLR4 by LPS through MYD88 dependent pathway results in activation and nuclear translocation of NF-κB which upregulates production of pro-inflammatory cytokines and chemokines. Abbreviations: MYD88 - myeloid differentiation primary response gene 88, TLR4—Toll like receptor 4, LPS—lipopolysaccharides, TIRAP—toll/interleukin-1 receptor domain-containing adaptor protein, MD-2—myeloid differentiation protein-2, CD14—cluster of differentiation 14, IRAK—interleukin-1 receptor-associated kinase, TRAF—tumour necrosis factor receptor associated factor, TAK—transforming growth factor-beta-activated kinase, NF-κB – nuclear factor kappa B.
